Acrolein (part 11 of 29)
Homo sapiens, Comparative Toxicogenomics Database, MeSH D000171

- [Acrolein co-treated with methacrylaldehyde co-treated with alpha-pinene co-treated with Ozone] results in increased expression of H3C4 mRNA (PMID 32699268)
- [Air Pollutants results in increased abundance of [Acrolein co-treated with methacrylaldehyde co-treated with alpha-pinene co-treated with Ozone]] which results in increased expression of H3C4 mRNA (PMID 32699268)
- [Acrolein co-treated with methacrylaldehyde co-treated with alpha-pinene co-treated with Ozone] results in increased expression of H4C9 mRNA (PMID 32699268)
- [Air Pollutants results in increased abundance of [Acrolein co-treated with methacrylaldehyde co-treated with alpha-pinene co-treated with Ozone]] which results in increased expression of H4C9 mRNA (PMID 32699268)
- [Acrolein co-treated with methacrylaldehyde co-treated with alpha-pinene co-treated with Ozone] results in increased oxidation of HACD3 mRNA (PMID 32699268)
- [Air Pollutants results in increased abundance of [Acrolein co-treated with methacrylaldehyde co-treated with alpha-pinene co-treated with Ozone]] which results in increased oxidation of HACD3 mRNA (PMID 32699268)
- [Acrolein co-treated with methacrylaldehyde co-treated with alpha-pinene co-treated with Ozone] results in increased oxidation of HACL2 mRNA (PMID 32699268)
- [Air Pollutants results in increased abundance of [Acrolein co-treated with methacrylaldehyde co-treated with alpha-pinene co-treated with Ozone]] which results in increased oxidation of HACL2 mRNA (PMID 32699268)
- [Acrolein co-treated with methacrylaldehyde co-treated with alpha-pinene co-treated with Ozone] results in increased oxidation of HADHA mRNA (PMID 32699268)
- [Air Pollutants results in increased abundance of [Acrolein co-treated with methacrylaldehyde co-treated with alpha-pinene co-treated with Ozone]] which results in increased oxidation of HADHA mRNA (PMID 32699268)
- [Acrolein co-treated with methacrylaldehyde co-treated with alpha-pinene co-treated with Ozone] results in decreased expression of HAPSTR1 mRNA (PMID 32699268)
- [Air Pollutants results in increased abundance of [Acrolein co-treated with methacrylaldehyde co-treated with alpha-pinene co-treated with Ozone]] which results in decreased expression of HAPSTR1 mRNA (PMID 32699268)
- [Acrolein co-treated with methacrylaldehyde co-treated with alpha-pinene co-treated with Ozone] results in decreased expression of HARS1 mRNA (PMID 32699268)
- [Air Pollutants results in increased abundance of [Acrolein co-treated with methacrylaldehyde co-treated with alpha-pinene co-treated with Ozone]] which results in decreased expression of HARS1 mRNA (PMID 32699268)
- [Acrolein co-treated with methacrylaldehyde co-treated with alpha-pinene co-treated with Ozone] results in increased oxidation of HARS2 mRNA (PMID 32699268)
- [Air Pollutants results in increased abundance of [Acrolein co-treated with methacrylaldehyde co-treated with alpha-pinene co-treated with Ozone]] which results in increased oxidation of HARS2 mRNA (PMID 32699268)
- [Acrolein co-treated with methacrylaldehyde co-treated with alpha-pinene co-treated with Ozone] results in increased oxidation of HAUS1 mRNA (PMID 32699268)
- [Air Pollutants results in increased abundance of [Acrolein co-treated with methacrylaldehyde co-treated with alpha-pinene co-treated with Ozone]] which results in increased oxidation of HAUS1 mRNA (PMID 32699268)
- [Acrolein co-treated with methacrylaldehyde co-treated with alpha-pinene co-treated with Ozone] results in decreased expression of HAUS2 mRNA (PMID 32699268)
- [Air Pollutants results in increased abundance of [Acrolein co-treated with methacrylaldehyde co-treated with alpha-pinene co-treated with Ozone]] which results in decreased expression of HAUS2 mRNA (PMID 32699268)
- [Acrolein co-treated with methacrylaldehyde co-treated with alpha-pinene co-treated with Ozone] results in decreased expression of HBEGF mRNA (PMID 32699268)
- [Air Pollutants results in increased abundance of [Acrolein co-treated with methacrylaldehyde co-treated with alpha-pinene co-treated with Ozone]] which results in decreased expression of HBEGF mRNA (PMID 32699268)
- [Acrolein co-treated with methacrylaldehyde co-treated with alpha-pinene co-treated with Ozone] results in increased oxidation of HBS1L mRNA (PMID 32699268)
- [Air Pollutants results in increased abundance of [Acrolein co-treated with methacrylaldehyde co-treated with alpha-pinene co-treated with Ozone]] which results in increased oxidation of HBS1L mRNA (PMID 32699268)
- [Acrolein co-treated with methacrylaldehyde co-treated with alpha-pinene co-treated with Ozone] results in decreased expression of HDAC5 mRNA (PMID 32699268)
- [Air Pollutants results in increased abundance of [Acrolein co-treated with methacrylaldehyde co-treated with alpha-pinene co-treated with Ozone]] which results in decreased expression of HDAC5 mRNA (PMID 32699268)
- [Acrolein co-treated with methacrylaldehyde co-treated with alpha-pinene co-treated with Ozone] results in increased expression of and results in increased oxidation of HDAC6 mRNA (PMID 32699268)
- [Air Pollutants results in increased abundance of [Acrolein co-treated with methacrylaldehyde co-treated with alpha-pinene co-treated with Ozone]] which results in increased expression of and results in increased oxidation of HDAC6 mRNA (PMID 32699268)
- [Acrolein co-treated with methacrylaldehyde co-treated with alpha-pinene co-treated with Ozone] results in increased oxidation of HDAC7 mRNA (PMID 32699268)
- [Air Pollutants results in increased abundance of [Acrolein co-treated with methacrylaldehyde co-treated with alpha-pinene co-treated with Ozone]] which results in increased oxidation of HDAC7 mRNA (PMID 32699268)
- [Acrolein co-treated with methacrylaldehyde co-treated with alpha-pinene co-treated with Ozone] results in increased expression of HDDC2 mRNA (PMID 32699268)
- [Air Pollutants results in increased abundance of [Acrolein co-treated with methacrylaldehyde co-treated with alpha-pinene co-treated with Ozone]] which results in increased expression of HDDC2 mRNA (PMID 32699268)
- [Acrolein co-treated with methacrylaldehyde co-treated with alpha-pinene co-treated with Ozone] results in increased expression of HDDC3 mRNA (PMID 32699268)
- [Air Pollutants results in increased abundance of [Acrolein co-treated with methacrylaldehyde co-treated with alpha-pinene co-treated with Ozone]] which results in increased expression of HDDC3 mRNA (PMID 32699268)
- [Acrolein co-treated with methacrylaldehyde co-treated with alpha-pinene co-treated with Ozone] results in increased oxidation of HEATR5A mRNA (PMID 32699268)
- [Acrolein co-treated with methacrylaldehyde co-treated with Ozone] results in decreased expression of HEATR5A mRNA (PMID 32845096)
- [Air Pollutants results in increased abundance of [Acrolein co-treated with methacrylaldehyde co-treated with alpha-pinene co-treated with Ozone]] which results in increased oxidation of HEATR5A mRNA (PMID 32699268)
- [Acrolein co-treated with methacrylaldehyde co-treated with alpha-pinene co-treated with Ozone] results in increased oxidation of HECTD2 mRNA (PMID 32699268)
- [Air Pollutants results in increased abundance of [Acrolein co-treated with methacrylaldehyde co-treated with alpha-pinene co-treated with Ozone]] which results in increased oxidation of HECTD2 mRNA (PMID 32699268)
- [Acrolein co-treated with methacrylaldehyde co-treated with alpha-pinene co-treated with Ozone] results in increased oxidation of HELLS mRNA (PMID 32699268)
- [Air Pollutants results in increased abundance of [Acrolein co-treated with methacrylaldehyde co-treated with alpha-pinene co-treated with Ozone]] which results in increased oxidation of HELLS mRNA (PMID 32699268)
- [Acrolein co-treated with methacrylaldehyde co-treated with alpha-pinene co-treated with Ozone] results in decreased expression of HELZ mRNA (PMID 32699268)
- [Air Pollutants results in increased abundance of [Acrolein co-treated with methacrylaldehyde co-treated with alpha-pinene co-treated with Ozone]] which results in decreased expression of HELZ mRNA (PMID 32699268)
- [Acrolein co-treated with methacrylaldehyde co-treated with alpha-pinene co-treated with Ozone] results in decreased expression of HERC2 mRNA (PMID 32699268)
- [Air Pollutants results in increased abundance of [Acrolein co-treated with methacrylaldehyde co-treated with alpha-pinene co-treated with Ozone]] which results in decreased expression of HERC2 mRNA (PMID 32699268)
- [Acrolein co-treated with methacrylaldehyde co-treated with alpha-pinene co-treated with Ozone] results in decreased expression of HEXB mRNA (PMID 32699268)
- [Air Pollutants results in increased abundance of [Acrolein co-treated with methacrylaldehyde co-treated with alpha-pinene co-treated with Ozone]] which results in decreased expression of HEXB mRNA (PMID 32699268)
- [Acrolein co-treated with methacrylaldehyde co-treated with alpha-pinene co-treated with Ozone] results in increased oxidation of HGS mRNA (PMID 32699268)
- [Acrolein co-treated with methacrylaldehyde co-treated with Ozone] results in increased expression of HGS mRNA (PMID 32845096)
- [Air Pollutants results in increased abundance of [Acrolein co-treated with methacrylaldehyde co-treated with alpha-pinene co-treated with Ozone]] which results in increased oxidation of HGS mRNA (PMID 32699268)
- [Acrolein co-treated with methacrylaldehyde co-treated with alpha-pinene co-treated with Ozone] results in increased oxidation of HIBADH mRNA (PMID 32699268)
- [Air Pollutants results in increased abundance of [Acrolein co-treated with methacrylaldehyde co-treated with alpha-pinene co-treated with Ozone]] which results in increased oxidation of HIBADH mRNA (PMID 32699268)
- [Acrolein co-treated with methacrylaldehyde co-treated with alpha-pinene co-treated with Ozone] results in increased expression of HIC2 mRNA (PMID 32699268)
- [Acrolein co-treated with methacrylaldehyde co-treated with Ozone] results in increased expression of HIC2 mRNA (PMID 32845096)
- [Air Pollutants results in increased abundance of [Acrolein co-treated with methacrylaldehyde co-treated with alpha-pinene co-treated with Ozone]] which results in increased expression of HIC2 mRNA (PMID 32699268)
- [Acrolein co-treated with methacrylaldehyde co-treated with alpha-pinene co-treated with Ozone] affects the expression of and affects the oxidation of HIF1A mRNA (PMID 32699268)
- [Acrolein co-treated with methacrylaldehyde co-treated with Ozone] affects the expression of HIF1A mRNA (PMID 32845096)
- [Air Pollutants results in increased abundance of [Acrolein co-treated with methacrylaldehyde co-treated with alpha-pinene co-treated with Ozone]] which affects the expression of and affects the oxidation of HIF1A mRNA (PMID 32699268)
- [Acrolein co-treated with methacrylaldehyde co-treated with alpha-pinene co-treated with Ozone] results in increased oxidation of HIKESHI mRNA (PMID 32699268)
- [Air Pollutants results in increased abundance of [Acrolein co-treated with methacrylaldehyde co-treated with alpha-pinene co-treated with Ozone]] which results in increased oxidation of HIKESHI mRNA (PMID 32699268)
- [Acrolein co-treated with methacrylaldehyde co-treated with alpha-pinene co-treated with Ozone] results in increased oxidation of HIP1R mRNA (PMID 32699268)
- [Air Pollutants results in increased abundance of [Acrolein co-treated with methacrylaldehyde co-treated with alpha-pinene co-treated with Ozone]] which results in increased oxidation of HIP1R mRNA (PMID 32699268)
- [Acrolein co-treated with methacrylaldehyde co-treated with alpha-pinene co-treated with Ozone] results in decreased expression of HIPK2 mRNA (PMID 32699268)
- [Air Pollutants results in increased abundance of [Acrolein co-treated with methacrylaldehyde co-treated with alpha-pinene co-treated with Ozone]] which results in decreased expression of HIPK2 mRNA (PMID 32699268)
- [Acrolein co-treated with methacrylaldehyde co-treated with alpha-pinene co-treated with Ozone] results in increased expression of HIVEP3 mRNA (PMID 32699268)
- [Air Pollutants results in increased abundance of [Acrolein co-treated with methacrylaldehyde co-treated with alpha-pinene co-treated with Ozone]] which results in increased expression of HIVEP3 mRNA (PMID 32699268)
- [Acrolein co-treated with methacrylaldehyde co-treated with alpha-pinene co-treated with Ozone] results in increased oxidation of HLA-C mRNA (PMID 32699268)
- [Acrolein co-treated with methacrylaldehyde co-treated with Ozone] results in increased oxidation of HLA-C mRNA (PMID 32845096)
- [Air Pollutants results in increased abundance of [Acrolein co-treated with methacrylaldehyde co-treated with alpha-pinene co-treated with Ozone]] which results in increased oxidation of HLA-C mRNA (PMID 32699268)
- [Acrolein co-treated with methacrylaldehyde co-treated with alpha-pinene co-treated with Ozone] results in decreased expression of HMBS mRNA (PMID 32699268)
- [Air Pollutants results in increased abundance of [Acrolein co-treated with methacrylaldehyde co-treated with alpha-pinene co-treated with Ozone]] which results in decreased expression of HMBS mRNA (PMID 32699268)
- [Acrolein co-treated with methacrylaldehyde co-treated with alpha-pinene co-treated with Ozone] results in increased expression of HMGA1 mRNA (PMID 32699268)
- [Air Pollutants results in increased abundance of [Acrolein co-treated with methacrylaldehyde co-treated with alpha-pinene co-treated with Ozone]] which results in increased expression of HMGA1 mRNA (PMID 32699268)
- Acetylcysteine inhibits the reaction [Acrolein promotes the reaction [Lipopolysaccharides results in increased expression of HMGB1 protein]] (PMID 36055550)
- Acetylcysteine inhibits the reaction [Acrolein results in increased expression of HMGB1 protein] (PMID 36055550)
- Acrolein promotes the reaction [Lipopolysaccharides results in increased expression of HMGB1 protein] (PMID 36055550)
- Apigenin analog inhibits the reaction [Acrolein promotes the reaction [Lipopolysaccharides results in increased expression of HMGB1 protein]] (PMID 36055550)
- Apigenin inhibits the reaction [Acrolein promotes the reaction [Lipopolysaccharides results in increased expression of HMGB1 protein]] (PMID 36055550)
- [Acrolein co-treated with methacrylaldehyde co-treated with alpha-pinene co-treated with Ozone] results in increased expression of HMGB3 mRNA (PMID 32699268)
- [Air Pollutants results in increased abundance of [Acrolein co-treated with methacrylaldehyde co-treated with alpha-pinene co-treated with Ozone]] which results in increased expression of HMGB3 mRNA (PMID 32699268)
- [Acrolein co-treated with methacrylaldehyde co-treated with alpha-pinene co-treated with Ozone] results in increased oxidation of HMGN1 mRNA (PMID 32699268)
- [Acrolein co-treated with methacrylaldehyde co-treated with Ozone] results in increased oxidation of HMGN1 mRNA (PMID 32845096)
- [Air Pollutants results in increased abundance of [Acrolein co-treated with methacrylaldehyde co-treated with alpha-pinene co-treated with Ozone]] which results in increased oxidation of HMGN1 mRNA (PMID 32699268)
- [Acrolein co-treated with methacrylaldehyde co-treated with alpha-pinene co-treated with Ozone] results in decreased expression of HMGXB4 mRNA (PMID 32699268)
- [Air Pollutants results in increased abundance of [Acrolein co-treated with methacrylaldehyde co-treated with alpha-pinene co-treated with Ozone]] which results in decreased expression of HMGXB4 mRNA (PMID 32699268)
- [Acrolein co-treated with methacrylaldehyde co-treated with alpha-pinene co-treated with Ozone] results in decreased expression of HMMR mRNA (PMID 32699268)
- [Air Pollutants results in increased abundance of [Acrolein co-treated with methacrylaldehyde co-treated with alpha-pinene co-treated with Ozone]] which results in decreased expression of HMMR mRNA (PMID 32699268)
- 2-(4-morpholinyl)-8-phenyl-4H-1-benzopyran-4-one inhibits the reaction [Acrolein results in increased expression of HMOX1 mRNA] (PMID 18048804)
- NFE2L2 protein promotes the reaction [Acrolein results in increased expression of HMOX1 mRNA] (PMID 18048804)
- Ro 31-8220 inhibits the reaction [Acrolein results in increased expression of HMOX1 mRNA] (PMID 18048804)
- rottlerin inhibits the reaction [Acrolein results in increased expression of HMOX1 mRNA] (PMID 18048804)
- Staurosporine inhibits the reaction [Acrolein results in increased expression of HMOX1 mRNA] (PMID 18048804)
- Wortmannin inhibits the reaction [Acrolein results in increased expression of HMOX1 mRNA] (PMID 18048804)
- [Acrolein co-treated with methacrylaldehyde co-treated with alpha-pinene co-treated with Ozone] results in increased oxidation of HNRNPA1 mRNA (PMID 32699268)
- [Air Pollutants results in increased abundance of [Acrolein co-treated with methacrylaldehyde co-treated with alpha-pinene co-treated with Ozone]] which results in increased oxidation of HNRNPA1 mRNA (PMID 32699268)
- [Acrolein co-treated with methacrylaldehyde co-treated with alpha-pinene co-treated with Ozone] results in decreased expression of and results in increased oxidation of HNRNPAB mRNA (PMID 32699268)
- [Acrolein co-treated with methacrylaldehyde co-treated with Ozone] results in increased oxidation of HNRNPAB mRNA (PMID 32845096)
- [Air Pollutants results in increased abundance of [Acrolein co-treated with methacrylaldehyde co-treated with alpha-pinene co-treated with Ozone]] which results in decreased expression of and results in increased oxidation of HNRNPAB mRNA (PMID 32699268)
- [Acrolein co-treated with methacrylaldehyde co-treated with alpha-pinene co-treated with Ozone] results in increased expression of and results in increased oxidation of HNRNPC mRNA (PMID 32699268)
- [Acrolein co-treated with methacrylaldehyde co-treated with Ozone] results in increased oxidation of HNRNPC mRNA (PMID 32845096)
- [Air Pollutants results in increased abundance of [Acrolein co-treated with methacrylaldehyde co-treated with alpha-pinene co-treated with Ozone]] which results in increased expression of and results in increased oxidation of HNRNPC mRNA (PMID 32699268)
- [Acrolein co-treated with methacrylaldehyde co-treated with alpha-pinene co-treated with Ozone] results in increased expression of HNRNPDL mRNA (PMID 32699268)
- [Air Pollutants results in increased abundance of [Acrolein co-treated with methacrylaldehyde co-treated with alpha-pinene co-treated with Ozone]] which results in increased expression of HNRNPDL mRNA (PMID 32699268)
- [Acrolein co-treated with methacrylaldehyde co-treated with alpha-pinene co-treated with Ozone] results in decreased expression of and results in increased oxidation of HNRNPH1 mRNA (PMID 32699268)
- [Acrolein co-treated with methacrylaldehyde co-treated with Ozone] results in increased oxidation of HNRNPH1 mRNA (PMID 32845096)
- [Air Pollutants results in increased abundance of [Acrolein co-treated with methacrylaldehyde co-treated with alpha-pinene co-treated with Ozone]] which results in decreased expression of and results in increased oxidation of HNRNPH1 mRNA (PMID 32699268)
- [Acrolein co-treated with methacrylaldehyde co-treated with alpha-pinene co-treated with Ozone] results in decreased expression of HNRNPL mRNA (PMID 32699268)
- [Air Pollutants results in increased abundance of [Acrolein co-treated with methacrylaldehyde co-treated with alpha-pinene co-treated with Ozone]] which results in decreased expression of HNRNPL mRNA (PMID 32699268)
- [Acrolein co-treated with methacrylaldehyde co-treated with alpha-pinene co-treated with Ozone] results in decreased expression of HNRNPU mRNA (PMID 32699268)
- [Air Pollutants results in increased abundance of [Acrolein co-treated with methacrylaldehyde co-treated with alpha-pinene co-treated with Ozone]] which results in decreased expression of HNRNPU mRNA (PMID 32699268)
- [Acrolein co-treated with methacrylaldehyde co-treated with alpha-pinene co-treated with Ozone] results in increased oxidation of HNRNPUL1 mRNA (PMID 32699268)
- [Air Pollutants results in increased abundance of [Acrolein co-treated with methacrylaldehyde co-treated with alpha-pinene co-treated with Ozone]] which results in increased oxidation of HNRNPUL1 mRNA (PMID 32699268)
- [Acrolein co-treated with methacrylaldehyde co-treated with alpha-pinene co-treated with Ozone] results in decreased expression of and results in increased oxidation of HPSE mRNA (PMID 32699268)
- [Acrolein co-treated with methacrylaldehyde co-treated with Ozone] results in decreased expression of HPSE mRNA (PMID 32845096)
- [Air Pollutants results in increased abundance of [Acrolein co-treated with methacrylaldehyde co-treated with alpha-pinene co-treated with Ozone]] which results in decreased expression of and results in increased oxidation of HPSE mRNA (PMID 32699268)
- [Acrolein co-treated with methacrylaldehyde co-treated with alpha-pinene co-treated with Ozone] results in increased oxidation of HRAS mRNA (PMID 32699268)
- [Air Pollutants results in increased abundance of [Acrolein co-treated with methacrylaldehyde co-treated with alpha-pinene co-treated with Ozone]] which results in increased oxidation of HRAS mRNA (PMID 32699268)
- [Acrolein co-treated with methacrylaldehyde co-treated with alpha-pinene co-treated with Ozone] results in increased expression of and results in increased oxidation of HSD17B4 mRNA (PMID 32699268)
- [Air Pollutants results in increased abundance of [Acrolein co-treated with methacrylaldehyde co-treated with alpha-pinene co-treated with Ozone]] which results in increased expression of and results in increased oxidation of HSD17B4 mRNA (PMID 32699268)
- [Acrolein co-treated with methacrylaldehyde co-treated with alpha-pinene co-treated with Ozone] results in increased oxidation of HSF1 mRNA (PMID 32699268)
- [Acrolein co-treated with methacrylaldehyde co-treated with Ozone] results in increased oxidation of HSF1 mRNA (PMID 32845096)
- [Air Pollutants results in increased abundance of [Acrolein co-treated with methacrylaldehyde co-treated with alpha-pinene co-treated with Ozone]] which results in increased oxidation of HSF1 mRNA (PMID 32699268)
- [Acrolein co-treated with methacrylaldehyde co-treated with alpha-pinene co-treated with Ozone] results in increased expression of HSP90AA1 mRNA (PMID 32699268)
- [Air Pollutants results in increased abundance of [Acrolein co-treated with methacrylaldehyde co-treated with alpha-pinene co-treated with Ozone]] which results in increased expression of HSP90AA1 mRNA (PMID 32699268)
- [Acrolein co-treated with methacrylaldehyde co-treated with alpha-pinene co-treated with Ozone] results in increased expression of HSPA1B mRNA (PMID 32699268)
- [Air Pollutants results in increased abundance of [Acrolein co-treated with methacrylaldehyde co-treated with alpha-pinene co-treated with Ozone]] which results in increased expression of HSPA1B mRNA (PMID 32699268)
- [Acrolein co-treated with methacrylaldehyde co-treated with alpha-pinene co-treated with Ozone] results in increased expression of HSPA8 mRNA (PMID 32699268)
- [Air Pollutants results in increased abundance of [Acrolein co-treated with methacrylaldehyde co-treated with alpha-pinene co-treated with Ozone]] which results in increased expression of HSPA8 mRNA (PMID 32699268)
- [Acrolein co-treated with methacrylaldehyde co-treated with alpha-pinene co-treated with Ozone] results in increased expression of HSPA9 mRNA (PMID 32699268)
- [Air Pollutants results in increased abundance of [Acrolein co-treated with methacrylaldehyde co-treated with alpha-pinene co-treated with Ozone]] which results in increased expression of HSPA9 mRNA (PMID 32699268)
- [Acrolein co-treated with methacrylaldehyde co-treated with alpha-pinene co-treated with Ozone] results in increased oxidation of HSPBP1 mRNA (PMID 32699268)
- [Air Pollutants results in increased abundance of [Acrolein co-treated with methacrylaldehyde co-treated with alpha-pinene co-treated with Ozone]] which results in increased oxidation of HSPBP1 mRNA (PMID 32699268)
- [Acrolein co-treated with methacrylaldehyde co-treated with alpha-pinene co-treated with Ozone] results in increased expression of HSPE1-MOB4 mRNA (PMID 32699268)
- [Air Pollutants results in increased abundance of [Acrolein co-treated with methacrylaldehyde co-treated with alpha-pinene co-treated with Ozone]] which results in increased expression of HSPE1-MOB4 mRNA (PMID 32699268)
- [Acrolein co-treated with methacrylaldehyde co-treated with alpha-pinene co-treated with Ozone] results in increased expression of HTRA2 mRNA (PMID 32699268)
- [Air Pollutants results in increased abundance of [Acrolein co-treated with methacrylaldehyde co-treated with alpha-pinene co-treated with Ozone]] which results in increased expression of HTRA2 mRNA (PMID 32699268)
- [Acrolein co-treated with methacrylaldehyde co-treated with alpha-pinene co-treated with Ozone] results in decreased expression of HUWE1 mRNA (PMID 32699268)
- [Air Pollutants results in increased abundance of [Acrolein co-treated with methacrylaldehyde co-treated with alpha-pinene co-treated with Ozone]] which results in decreased expression of HUWE1 mRNA (PMID 32699268)
- [Acrolein co-treated with methacrylaldehyde co-treated with alpha-pinene co-treated with Ozone] results in increased oxidation of HYOU1 mRNA (PMID 32699268)
- [Air Pollutants results in increased abundance of [Acrolein co-treated with methacrylaldehyde co-treated with alpha-pinene co-treated with Ozone]] which results in increased oxidation of HYOU1 mRNA (PMID 32699268)
- [Acrolein co-treated with methacrylaldehyde co-treated with alpha-pinene co-treated with Ozone] results in increased expression of IAH1 mRNA (PMID 32699268)
- [Air Pollutants results in increased abundance of [Acrolein co-treated with methacrylaldehyde co-treated with alpha-pinene co-treated with Ozone]] which results in increased expression of IAH1 mRNA (PMID 32699268)
- [Acrolein co-treated with methacrylaldehyde co-treated with Ozone] results in increased expression of IBTK mRNA (PMID 32845096)
- [Acrolein co-treated with methacrylaldehyde co-treated with Ozone] results in decreased expression of IDH3A mRNA (PMID 32845096)
- [Acrolein co-treated with methacrylaldehyde co-treated with alpha-pinene co-treated with Ozone] results in increased oxidation of IER2 mRNA (PMID 32699268)
- [Air Pollutants results in increased abundance of [Acrolein co-treated with methacrylaldehyde co-treated with alpha-pinene co-treated with Ozone]] which results in increased oxidation of IER2 mRNA (PMID 32699268)
- [Acrolein co-treated with methacrylaldehyde co-treated with alpha-pinene co-treated with Ozone] results in decreased expression of IER3 mRNA (PMID 32699268)
- [Air Pollutants results in increased abundance of [Acrolein co-treated with methacrylaldehyde co-treated with alpha-pinene co-treated with Ozone]] which results in decreased expression of IER3 mRNA (PMID 32699268)
- [Acrolein co-treated with methacrylaldehyde co-treated with alpha-pinene co-treated with Ozone] results in decreased expression of IFIH1 mRNA (PMID 32699268)
- [Air Pollutants results in increased abundance of [Acrolein co-treated with methacrylaldehyde co-treated with alpha-pinene co-treated with Ozone]] which results in decreased expression of IFIH1 mRNA (PMID 32699268)
- [Acrolein co-treated with methacrylaldehyde co-treated with alpha-pinene co-treated with Ozone] results in increased oxidation of IFITM2 mRNA (PMID 32699268)
- [Air Pollutants results in increased abundance of [Acrolein co-treated with methacrylaldehyde co-treated with alpha-pinene co-treated with Ozone]] which results in increased oxidation of IFITM2 mRNA (PMID 32699268)
- [Acrolein co-treated with methacrylaldehyde co-treated with alpha-pinene co-treated with Ozone] results in increased oxidation of IFNGR1 mRNA (PMID 32699268)
- [Air Pollutants results in increased abundance of [Acrolein co-treated with methacrylaldehyde co-treated with alpha-pinene co-treated with Ozone]] which results in increased oxidation of IFNGR1 mRNA (PMID 32699268)
- [Acrolein co-treated with methacrylaldehyde co-treated with alpha-pinene co-treated with Ozone] results in increased oxidation of IFNGR2 mRNA (PMID 32699268)
- [Air Pollutants results in increased abundance of [Acrolein co-treated with methacrylaldehyde co-treated with alpha-pinene co-treated with Ozone]] which results in increased oxidation of IFNGR2 mRNA (PMID 32699268)
- [Acrolein co-treated with methacrylaldehyde co-treated with alpha-pinene co-treated with Ozone] results in decreased expression of IFRD1 mRNA (PMID 32699268)
- [Air Pollutants results in increased abundance of [Acrolein co-treated with methacrylaldehyde co-treated with alpha-pinene co-treated with Ozone]] which results in decreased expression of IFRD1 mRNA (PMID 32699268)
- [Acrolein co-treated with methacrylaldehyde co-treated with alpha-pinene co-treated with Ozone] results in increased oxidation of IFRD2 mRNA (PMID 32699268)
- [Acrolein co-treated with methacrylaldehyde co-treated with Ozone] results in increased oxidation of IFRD2 mRNA (PMID 32845096)
- [Air Pollutants results in increased abundance of [Acrolein co-treated with methacrylaldehyde co-treated with alpha-pinene co-treated with Ozone]] which results in increased oxidation of IFRD2 mRNA (PMID 32699268)
